RARB: innate immunity interactions
Curated in InnateDB. Organism: Homo sapiens.

- EZH2 interacts with RARB (physical association; RARB dna). chromatin immunoprecipitation assay, epithelial cell, breast adenocarcinoma cell line, PMID 24619877
- KDM5B interacts with RARB (physical association; RARB dna). chromatin immunoprecipitation assay, epithelial cell, breast adenocarcinoma cell line, PMID 24619877
- NCOA3 interacts with RARB (physical association; RARB dna). chromatin immunoprecipitation assay, epithelial cell, breast adenocarcinoma cell line, PMID 24619877
- RARA interacts with RARB (physical association; RARB dna). unspecified method, PMID 9685410; chromatin immunoprecipitation assay, epithelial cell, breast adenocarcinoma cell line, PMID 24619877
- RARB interacts with RXRA (physical association; RARB dna). chromatin immunoprecipitation assay, epithelial cell, medullary breast carcinoma cell, PMID 20102612